Reaction: beta-D-glucose 6-phosphate = D-glucose 6-phosphate
Mass and charge balanced.

The same reaction in each source database:
- BiGG: Beta D glucose 6 phosphate C6H11O9P = D-Glucose 6-phosphate
- BiGG: D-Glucose 6-phosphate = Beta-D-Glucose-6-Phosphate
- ModelSEED: D-glucose-6-phosphate = beta-D-Glucose 6-phosphate
- VMH: D-Glucose 6-phosphate => beta-D-glucose 6-phosphate
- VMH: Beta-D-Glucose-6-Phosphate => D-Glucose 6-phosphate

Names: Glucose 6 phosphate isomerase; Alpha-D-Glucose 6-Phosphate Ketol-Isomerase; alpha-D-Glucose 6-phosphate ketol-isomerase; D-glucose-6-phosphate 1-epimerase; Glucose-6-phosphate isomerase; R02739; glucose-6-phosphate 1-epimerase; glucose-6-phosphate isomerase; PGI1_2; R_G6PIh
EC numbers: 5.1.3.15 (glucose-6-phosphate 1-epimerase); 5.3.1.9 (glucose-6-phosphate isomerase)
Source identifiers: BiGG G6PI, BiGG HMR_7748, ModelSEED rxn01977, ModelSEED rxn30181, ModelSEED rxn34220, VMH G6PI, VMH HMR_7748
MetaNetX MNXR191107
